# zinc finger protein ZIC, invertebrate
KEGG ortholog K09227
Symbol: ZICN

## Functional classification
* KEGG Orthology (KO) > Brite Hierarchies > Protein families: genetic information processing > Transcription factors
* Transcription factors > Eukaryotic type > Zinc finger > Cys2His2 GLI-like

## Genes in model organisms
* Drosophila melanogaster (fruit fly): opa
* Caenorhabditis elegans (nematode): ref-2

## References
* Aruga J. The role of Zic genes in neural development. Mol Cell Neurosci 26:205-21 (2004) doi:10.1016/j.mcn.2004.01.004
* Knight RD and Shimeld SM. Identification of conserved C2H2 zinc-finger gene families in the Bilateria. Genome Biol 2:RESEARCH0016 (2001) doi:10.1186/gb-2001-2-5-research0016
